MetaCyc pathway: sucrose degradation I (sucrose phosphotransferase)

4 reactions in ModelSEED biochemistry, ordered through shared intermediates.

1. rxn17953 | beta-fructofuranosidase | H2O + 6-Phosphosucrose => beta-D-Glucose 6-phosphate + beta-D-Fructose | EC 3.2.1.26; dG'0 -5.8 +/- 0.7 kcal/mol (eQuilibrator)
2. rxn15435 | ATP:D-fructose 6-phosphotransferase | ATP + beta-D-Fructose <=> ADP + H+ + beta-D-Fructose 6-phosphate | EC 2.7.1.1, 2.7.1.4; dG'0 -3.8 +/- 1.5 kcal/mol (dGPredictor)
3. rxn43742 | sucrose transport | H+ [inside] + Sucrose [outside] + PTSH-PHOSPHORYLATED [inside] <=> Protein-Histidines [inside] + alpha-D-glucopyranosyl-(1&harr,2)-beta-D-fructofuranoside 6-phosphate [inside] | EC 2.7.1.211
4. rxn46963 | 6-phospho-beta-fructofuranosidase | H2O + alpha-D-glucopyranosyl-(1&harr,2)-beta-D-fructofuranoside 6-phosphate <=> beta-D-Glucose 6-phosphate + beta-D-Fructose

Classes: Sucrose Degradation; Sugar Degradation; Carbohydrate Degradation; Degradation/Utilization/Assimilation